MAPK_red3_19june2013 (GINsim logical model, repository sybila/biodivine-boolean-models)

Model Generated by GINsim on 19 June 2013 18:54:23 CEST, by removing the following nodes: PKC, FOXO3, ATF2, FRS2, AP1, EGFR, p53, p14, DUSP1, FOS, MTK1, ATM, SOS, RSK, FGFR3, MYC, CREB, RAF, JUN, ELK1, MAP3K1_3, GAB1, SMAD, PTEN, TAOK, p70, PDK1, AKT, MAX, p21, TAK1, MSK, SPRY, BCL2, PPP2CA, MEK1_2, TGFBR

Logical model representing MAPK cascades activation following EGFR, FGFR3, TGFBR and DNA damage stimuli.
Proliferation, Apoptosis and Growth arrest outputs (in blue) provide a readout of the contributions of the three main MAPK pathways (ERK, p38, JNK) to cell fate decision.
Input signals are emphasised in pink, whereas the reference MAPK are emphasised in lila.


Species
- ERK: levels 0-1
- RAS: levels 0-1
- Growth_Arrest: levels 0-1
- DNA_damage: levels 0-1; fixed
- FGFR3_stimulus: levels 0-1; fixed
- JNK: levels 0-1
- PLCG: levels 0-1
- GADD45: levels 0-1
- GRB2: levels 0-1
- EGFR_stimulus: levels 0-1; fixed
- TGFBR_stimulus: levels 0-1; fixed
- MDM2: levels 0-1
- PI3K: levels 0-1
- Proliferation: levels 0-1
- Apoptosis: levels 0-1
- p38: levels 0-1

Logical rules
- ERK: level 1 if active inputs are exactly {RAS}; level 1 if active inputs are exactly {RAS, MDM2}; level 1 if active inputs are exactly {PLCG}; level 1 if active inputs are exactly {MDM2, PLCG}; level 1 if active inputs are exactly {RAS, PLCG}; level 1 if active inputs are exactly {RAS, MDM2, PLCG}; level 1 if active inputs are exactly {PI3K, RAS}; level 1 if active inputs are exactly {PI3K, RAS, PLCG}; level 1 if active inputs are exactly {PI3K, RAS, MDM2}; level 1 if active inputs are exactly {PI3K, RAS, MDM2, PLCG}; level 1 if active inputs are exactly {ERK, RAS}; level 1 if active inputs are exactly {ERK, RAS, PLCG}; level 1 if active inputs are exactly {ERK, RAS, MDM2}; level 1 if active inputs are exactly {ERK, RAS, MDM2, PLCG}; level 1 if active inputs are exactly {ERK, PI3K, RAS}; level 1 if active inputs are exactly {ERK, PI3K, RAS, PLCG}; level 1 if active inputs are exactly {ERK, PI3K, RAS, MDM2}; level 1 if active inputs are exactly {ERK, PI3K, RAS, MDM2, PLCG}; level 1 if active inputs are exactly {RAS, DNA_damage}; level 1 if active inputs are exactly {RAS, DNA_damage, MDM2}; level 1 if active inputs are exactly {DNA_damage, PLCG}; level 1 if active inputs are exactly {DNA_damage, MDM2, PLCG}; level 1 if active inputs are exactly {RAS, DNA_damage, PLCG}; level 1 if active inputs are exactly {RAS, DNA_damage, MDM2, PLCG}; level 1 if active inputs are exactly {PI3K, RAS, DNA_damage}; level 1 if active inputs are exactly {PI3K, RAS, DNA_damage, MDM2}; level 1 if active inputs are exactly {PI3K, DNA_damage, PLCG}; level 1 if active inputs are exactly {PI3K, RAS, DNA_damage, PLCG}; level 1 if active inputs are exactly {PI3K, RAS, DNA_damage, MDM2, PLCG}; level 1 if active inputs are exactly {ERK, RAS, DNA_damage}; level 1 if active inputs are exactly {ERK, RAS, DNA_damage, PLCG}; level 1 if active inputs are exactly {ERK, RAS, DNA_damage, MDM2}; level 1 if active inputs are exactly {ERK, RAS, DNA_damage, MDM2, PLCG}; level 1 if active inputs are exactly {ERK, PI3K, RAS, DNA_damage}; level 1 if active inputs are exactly {ERK, PI3K, RAS, DNA_damage, PLCG}; level 1 if active inputs are exactly {ERK, PI3K, RAS, DNA_damage, MDM2}; level 1 if active inputs are exactly {ERK, PI3K, RAS, DNA_damage, MDM2, PLCG}; otherwise 0
   inputs: ERK (regulates), RAS (regulates), DNA_damage (regulates), JNK (regulates), PLCG (regulates), MDM2 (regulates), PI3K (regulates), p38 (regulates)
- RAS: level 1 if active inputs are exactly {PLCG}; level 1 if active inputs are exactly {GRB2}; level 1 if active inputs are exactly {PLCG, GRB2}; level 1 if active inputs are exactly {PLCG, ERK}; level 1 if active inputs are exactly {PLCG, ERK, GRB2}; otherwise 0
   inputs: ERK (regulates), PLCG (regulates), GRB2 (regulates)
- Growth_Arrest: level 1 if active inputs are exactly {p38}; level 1 if active inputs are exactly {DNA_damage}; level 1 if active inputs are exactly {DNA_damage, p38}; level 1 if active inputs are exactly {DNA_damage, p38, MDM2}; otherwise 0
   inputs: DNA_damage (regulates), MDM2 (regulates), p38 (regulates)
- JNK: level 1 if active inputs are exactly {RAS}; level 1 if active inputs are exactly {GADD45}; level 1 if active inputs are exactly {RAS, GADD45}; level 1 if active inputs are exactly {RAS, GADD45, p38}; level 1 if active inputs are exactly {ERK, RAS, GADD45}; level 1 if active inputs are exactly {ERK, RAS, GADD45, p38}; level 1 if active inputs are exactly {DNA_damage}; level 1 if active inputs are exactly {DNA_damage, GADD45}; level 1 if active inputs are exactly {RAS, DNA_damage}; level 1 if active inputs are exactly {RAS, DNA_damage, GADD45}; level 1 if active inputs are exactly {RAS, DNA_damage, p38}; level 1 if active inputs are exactly {DNA_damage, GADD45, p38}; level 1 if active inputs are exactly {RAS, DNA_damage, GADD45, p38}; level 1 if active inputs are exactly {ERK, RAS, DNA_damage}; level 1 if active inputs are exactly {ERK, RAS, DNA_damage, p38}; level 1 if active inputs are exactly {ERK, DNA_damage, GADD45}; level 1 if active inputs are exactly {ERK, DNA_damage, GADD45, p38}; level 1 if active inputs are exactly {ERK, RAS, DNA_damage, GADD45}; level 1 if active inputs are exactly {ERK, RAS, DNA_damage, GADD45, p38}; level 1 if active inputs are exactly {TGFBR_stimulus}; level 1 if active inputs are exactly {GADD45, TGFBR_stimulus}; level 1 if active inputs are exactly {RAS, TGFBR_stimulus}; level 1 if active inputs are exactly {RAS, GADD45, TGFBR_stimulus}; level 1 if active inputs are exactly {RAS, TGFBR_stimulus, p38}; level 1 if active inputs are exactly {GADD45, TGFBR_stimulus, p38}; level 1 if active inputs are exactly {RAS, GADD45, TGFBR_stimulus, p38}; level 1 if active inputs are exactly {ERK, RAS, TGFBR_stimulus}; level 1 if active inputs are exactly {ERK, RAS, TGFBR_stimulus, p38}; level 1 if active inputs are exactly {ERK, GADD45, TGFBR_stimulus}; level 1 if active inputs are exactly {ERK, GADD45, TGFBR_stimulus, p38}; level 1 if active inputs are exactly {ERK, RAS, GADD45, TGFBR_stimulus}; level 1 if active inputs are exactly {ERK, RAS, GADD45, TGFBR_stimulus, p38}; level 1 if active inputs are exactly {DNA_damage, TGFBR_stimulus}; level 1 if active inputs are exactly {DNA_damage, TGFBR_stimulus, p38}; level 1 if active inputs are exactly {DNA_damage, GADD45, TGFBR_stimulus}; level 1 if active inputs are exactly {DNA_damage, GADD45, TGFBR_stimulus, p38}; level 1 if active inputs are exactly {RAS, DNA_damage, TGFBR_stimulus}; level 1 if active inputs are exactly {RAS, DNA_damage, TGFBR_stimulus, p38}; level 1 if active inputs are exactly {RAS, DNA_damage, GADD45, TGFBR_stimulus}; level 1 if active inputs are exactly {RAS, DNA_damage, GADD45, TGFBR_stimulus, p38}; level 1 if active inputs are exactly {ERK, DNA_damage, TGFBR_stimulus}; level 1 if active inputs are exactly {ERK, DNA_damage, TGFBR_stimulus, p38}; level 1 if active inputs are exactly {ERK, DNA_damage, GADD45, TGFBR_stimulus}; level 1 if active inputs are exactly {ERK, DNA_damage, GADD45, TGFBR_stimulus, p38}; level 1 if active inputs are exactly {ERK, RAS, DNA_damage, TGFBR_stimulus}; level 1 if active inputs are exactly {ERK, RAS, DNA_damage, TGFBR_stimulus, p38}; level 1 if active inputs are exactly {ERK, RAS, DNA_damage, GADD45, TGFBR_stimulus}; level 1 if active inputs are exactly {ERK, RAS, DNA_damage, GADD45, TGFBR_stimulus, p38}; otherwise 0
   inputs: ERK (regulates), RAS (regulates), DNA_damage (regulates), GADD45 (regulates), TGFBR_stimulus (regulates), p38 (regulates)
- PLCG: level 1 if active inputs are exactly {ERK}; level 1 if active inputs are exactly {FGFR3_stimulus}; level 1 if active inputs are exactly {ERK, FGFR3_stimulus}; level 1 if active inputs are exactly {EGFR_stimulus}; level 1 if active inputs are exactly {EGFR_stimulus, FGFR3_stimulus}; level 1 if active inputs are exactly {ERK, EGFR_stimulus}; level 1 if active inputs are exactly {ERK, EGFR_stimulus, FGFR3_stimulus}; otherwise 0
   inputs: ERK (regulates), FGFR3_stimulus (regulates), PLCG (regulates), GRB2 (regulates), EGFR_stimulus (regulates)
- GADD45: level 1 if active inputs are exactly {p38}; level 1 if active inputs are exactly {DNA_damage}; level 1 if active inputs are exactly {DNA_damage, p38}; level 1 if active inputs are exactly {DNA_damage, p38, MDM2}; level 1 if active inputs are exactly {TGFBR_stimulus}; level 1 if active inputs are exactly {TGFBR_stimulus, MDM2}; level 1 if active inputs are exactly {TGFBR_stimulus, p38}; level 1 if active inputs are exactly {TGFBR_stimulus, p38, MDM2}; level 1 if active inputs are exactly {DNA_damage, TGFBR_stimulus}; level 1 if active inputs are exactly {DNA_damage, TGFBR_stimulus, MDM2}; level 1 if active inputs are exactly {DNA_damage, TGFBR_stimulus, p38}; level 1 if active inputs are exactly {DNA_damage, TGFBR_stimulus, p38, MDM2}; otherwise 0
   inputs: DNA_damage (regulates), TGFBR_stimulus (regulates), MDM2 (regulates), p38 (regulates)
- GRB2: level 1 if active inputs are exactly {ERK}; level 1 if active inputs are exactly {TGFBR_stimulus}; level 1 if active inputs are exactly {TGFBR_stimulus, PLCG}; level 1 if active inputs are exactly {GRB2, TGFBR_stimulus}; level 1 if active inputs are exactly {GRB2, TGFBR_stimulus, PLCG}; level 1 if active inputs are exactly {ERK, TGFBR_stimulus}; level 1 if active inputs are exactly {ERK, TGFBR_stimulus, PLCG}; level 1 if active inputs are exactly {ERK, GRB2, TGFBR_stimulus}; level 1 if active inputs are exactly {ERK, GRB2, TGFBR_stimulus, PLCG}; level 1 if active inputs are exactly {FGFR3_stimulus}; level 1 if active inputs are exactly {ERK, FGFR3_stimulus}; level 1 if active inputs are exactly {FGFR3_stimulus, TGFBR_stimulus}; level 1 if active inputs are exactly {FGFR3_stimulus, TGFBR_stimulus, PLCG}; level 1 if active inputs are exactly {FGFR3_stimulus, GRB2, TGFBR_stimulus}; level 1 if active inputs are exactly {FGFR3_stimulus, GRB2, TGFBR_stimulus, PLCG}; level 1 if active inputs are exactly {ERK, FGFR3_stimulus, TGFBR_stimulus}; level 1 if active inputs are exactly {ERK, FGFR3_stimulus, TGFBR_stimulus, PLCG}; level 1 if active inputs are exactly {ERK, FGFR3_stimulus, GRB2, TGFBR_stimulus}; level 1 if active inputs are exactly {ERK, FGFR3_stimulus, GRB2, TGFBR_stimulus, PLCG}; level 1 if active inputs are exactly {EGFR_stimulus}; level 1 if active inputs are exactly {EGFR_stimulus, FGFR3_stimulus}; level 1 if active inputs are exactly {ERK, EGFR_stimulus}; level 1 if active inputs are exactly {ERK, EGFR_stimulus, FGFR3_stimulus}; level 1 if active inputs are exactly {EGFR_stimulus, TGFBR_stimulus}; level 1 if active inputs are exactly {EGFR_stimulus, TGFBR_stimulus, PLCG}; level 1 if active inputs are exactly {EGFR_stimulus, GRB2, TGFBR_stimulus}; level 1 if active inputs are exactly {EGFR_stimulus, GRB2, TGFBR_stimulus, PLCG}; level 1 if active inputs are exactly {EGFR_stimulus, FGFR3_stimulus, TGFBR_stimulus}; level 1 if active inputs are exactly {EGFR_stimulus, FGFR3_stimulus, TGFBR_stimulus, PLCG}; level 1 if active inputs are exactly {EGFR_stimulus, FGFR3_stimulus, GRB2, TGFBR_stimulus}; level 1 if active inputs are exactly {EGFR_stimulus, FGFR3_stimulus, GRB2, TGFBR_stimulus, PLCG}; level 1 if active inputs are exactly {ERK, EGFR_stimulus, TGFBR_stimulus}; level 1 if active inputs are exactly {ERK, EGFR_stimulus, TGFBR_stimulus, PLCG}; level 1 if active inputs are exactly {ERK, EGFR_stimulus, GRB2, TGFBR_stimulus}; level 1 if active inputs are exactly {ERK, EGFR_stimulus, GRB2, TGFBR_stimulus, PLCG}; level 1 if active inputs are exactly {ERK, EGFR_stimulus, FGFR3_stimulus, TGFBR_stimulus}; level 1 if active inputs are exactly {ERK, EGFR_stimulus, FGFR3_stimulus, TGFBR_stimulus, PLCG}; level 1 if active inputs are exactly {ERK, EGFR_stimulus, FGFR3_stimulus, GRB2, TGFBR_stimulus}; level 1 if active inputs are exactly {ERK, EGFR_stimulus, FGFR3_stimulus, GRB2, TGFBR_stimulus, PLCG}; otherwise 0
   inputs: ERK (regulates), FGFR3_stimulus (regulates), PLCG (regulates), GRB2 (regulates), EGFR_stimulus (regulates), TGFBR_stimulus (regulates)
- MDM2: level 1 if active inputs are exactly {PI3K}; level 1 if active inputs are exactly {PI3K, MDM2}; level 1 if active inputs are exactly {DNA_damage}; level 1 if active inputs are exactly {PI3K, DNA_damage}; level 1 if active inputs are exactly {PI3K, DNA_damage, MDM2}; level 1 if active inputs are exactly {ERK, DNA_damage}; level 1 if active inputs are exactly {ERK, PI3K, DNA_damage}; otherwise 0
   inputs: ERK (regulates), DNA_damage (regulates), MDM2 (regulates), PI3K (regulates), p38 (regulates)
- PI3K: level 1 if active inputs are exactly {PI3K}; level 1 if active inputs are exactly {RAS, PI3K}; level 1 if active inputs are exactly {GRB2}; level 1 if active inputs are exactly {PI3K, GRB2}; level 1 if active inputs are exactly {RAS, GRB2}; level 1 if active inputs are exactly {RAS, PI3K, GRB2}; otherwise 0
   inputs: RAS (activates), GRB2 (regulates), PI3K (regulates)
- Proliferation: level 1 if active inputs are exactly {ERK, PI3K}; level 1 if active inputs are exactly {ERK, PI3K, MDM2}; level 1 if active inputs are exactly {ERK, PI3K, p38, MDM2}; level 1 if active inputs are exactly {ERK, PI3K, DNA_damage, MDM2}; otherwise 0
   inputs: ERK (regulates), DNA_damage (regulates), MDM2 (regulates), PI3K (regulates), p38 (regulates)
- Apoptosis: level 1 if active inputs are exactly {JNK, p38}; level 1 if active inputs are exactly {DNA_damage, JNK}; level 1 if active inputs are exactly {DNA_damage, JNK, p38}; level 1 if active inputs are exactly {DNA_damage, JNK, p38, MDM2}; otherwise 0
   inputs: ERK (regulates), DNA_damage (regulates), JNK (regulates), MDM2 (regulates), p38 (regulates)
- p38: level 1 if active inputs are exactly {RAS}; level 1 if active inputs are exactly {GADD45}; level 1 if active inputs are exactly {RAS, GADD45}; level 1 if active inputs are exactly {RAS, GADD45, p38}; level 1 if active inputs are exactly {ERK, RAS, GADD45}; level 1 if active inputs are exactly {ERK, RAS, GADD45, p38}; level 1 if active inputs are exactly {DNA_damage}; level 1 if active inputs are exactly {DNA_damage, GADD45}; level 1 if active inputs are exactly {RAS, DNA_damage}; level 1 if active inputs are exactly {RAS, DNA_damage, GADD45}; level 1 if active inputs are exactly {RAS, DNA_damage, p38}; level 1 if active inputs are exactly {DNA_damage, GADD45, p38}; level 1 if active inputs are exactly {RAS, DNA_damage, GADD45, p38}; level 1 if active inputs are exactly {ERK, RAS, DNA_damage}; level 1 if active inputs are exactly {ERK, RAS, DNA_damage, p38}; level 1 if active inputs are exactly {ERK, DNA_damage, GADD45}; level 1 if active inputs are exactly {ERK, DNA_damage, GADD45, p38}; level 1 if active inputs are exactly {ERK, RAS, DNA_damage, GADD45}; level 1 if active inputs are exactly {ERK, RAS, DNA_damage, GADD45, p38}; level 1 if active inputs are exactly {TGFBR_stimulus}; level 1 if active inputs are exactly {GADD45, TGFBR_stimulus}; level 1 if active inputs are exactly {RAS, TGFBR_stimulus}; level 1 if active inputs are exactly {RAS, GADD45, TGFBR_stimulus}; level 1 if active inputs are exactly {RAS, TGFBR_stimulus, p38}; level 1 if active inputs are exactly {GADD45, TGFBR_stimulus, p38}; level 1 if active inputs are exactly {RAS, GADD45, TGFBR_stimulus, p38}; level 1 if active inputs are exactly {ERK, RAS, TGFBR_stimulus}; level 1 if active inputs are exactly {ERK, RAS, TGFBR_stimulus, p38}; level 1 if active inputs are exactly {ERK, GADD45, TGFBR_stimulus}; level 1 if active inputs are exactly {ERK, GADD45, TGFBR_stimulus, p38}; level 1 if active inputs are exactly {ERK, RAS, GADD45, TGFBR_stimulus}; level 1 if active inputs are exactly {ERK, RAS, GADD45, TGFBR_stimulus, p38}; level 1 if active inputs are exactly {DNA_damage, TGFBR_stimulus}; level 1 if active inputs are exactly {DNA_damage, TGFBR_stimulus, p38}; level 1 if active inputs are exactly {DNA_damage, GADD45, TGFBR_stimulus}; level 1 if active inputs are exactly {DNA_damage, GADD45, TGFBR_stimulus, p38}; level 1 if active inputs are exactly {RAS, DNA_damage, TGFBR_stimulus}; level 1 if active inputs are exactly {RAS, DNA_damage, TGFBR_stimulus, p38}; level 1 if active inputs are exactly {RAS, DNA_damage, GADD45, TGFBR_stimulus}; level 1 if active inputs are exactly {RAS, DNA_damage, GADD45, TGFBR_stimulus, p38}; level 1 if active inputs are exactly {ERK, DNA_damage, TGFBR_stimulus}; level 1 if active inputs are exactly {ERK, DNA_damage, TGFBR_stimulus, p38}; level 1 if active inputs are exactly {ERK, DNA_damage, GADD45, TGFBR_stimulus}; level 1 if active inputs are exactly {ERK, DNA_damage, GADD45, TGFBR_stimulus, p38}; level 1 if active inputs are exactly {ERK, RAS, DNA_damage, TGFBR_stimulus}; level 1 if active inputs are exactly {ERK, RAS, DNA_damage, TGFBR_stimulus, p38}; level 1 if active inputs are exactly {ERK, RAS, DNA_damage, GADD45, TGFBR_stimulus}; level 1 if active inputs are exactly {ERK, RAS, DNA_damage, GADD45, TGFBR_stimulus, p38}; otherwise 0
   inputs: ERK (regulates), RAS (regulates), DNA_damage (regulates), GADD45 (regulates), TGFBR_stimulus (regulates), p38 (regulates)